Ewsr1: innate immunity interactions
Curated in InnateDB. Organism: Mus musculus.

- Ewsr1 interacts with Rec8 (physical association). anti bait coimmunoprecipitation, spermatocyte, testis, PMID 27932493
- Ewsr1 interacts with Zswim4 (physical association). pull down, PMID 20211142
- Prdm9 interacts with Ewsr1 (physical association). two hybrid, PMID 27932493; anti bait coimmunoprecipitation, spermatocyte, testis, PMID 27932493
- Sycp3 interacts with Ewsr1 (physical association). anti bait coimmunoprecipitation, spermatocyte, testis, PMID 27932493